Active Dual specificity mitogen-activated protein kinase kinase 2 (Dual specificity mitogen-activated protein kinase kinase 2, MAP2K2, UniProt P36507)

Organism: Homo sapiens
Cofactors: Phosphate
EC: 2.7.12.2

Function:
Catalyzes the concomitant phosphorylation of a threonine and a tyrosine residue in a Thr-Glu-Tyr sequence located in MAP kinases. Activates the ERK1 and ERK2 MAP kinases

Reactions catalysed:
Inactive Mitogen-activated protein kinase 1 => Active Mitogen-activated protein kinase 1

Reactions it takes part in:
Inactive Dual specificity mitogen-activated protein kinase kinase 2 => Active Dual specificity mitogen-activated protein kinase kinase 2; catalysed by RAF proto-oncogene serine/threonine-protein kinase recruited by GTPase HRas